MNXR196957: reaction in the MetaNetX namespace

Reaction: 3,5,7,9,11,13,15,17,19-nonaoxohenicosanoate (MNXM1368575) + 4 H(+) (MNXM1) + O2 (MNXM735438) + 3 NADPH (MNXM738702) = CO2 (MNXM13) + homo-UWM6 (MNXM164832) + 3 NADP(+) (MNXM5) + 5 H2O (WATER)
Mass and charge balanced.
EC numbers: 2.3.1

The same reaction in each source database:
- MetaCyc RXN-16842: 3,5,7,9,11,13,15,17,19-nonaoxohenicosanoate + 4 H+ + 3 NADPH + dioxygen = homo-UWM6 + CO2 + 5 H2O + 3 NADP+
